# N-Acetyl-leu-leu-leu-tyr-amide
KEGG compound C11296
Also called: NAc-L3Y-amide

Properties:
  Formula: C29H47N5O6
  Exact mass: 561.3526
  Mol weight: 561.71

Cross-references:
  PubChem: 13471
  ChEBI: 7190
  NIKKAJI: J2.773.646G
